Use of nuclear magnetic resonance-based metabolomics in detecting drug resistance in cancer
Use of nuclear magnetic resonance-based metabolomics in detecting drug resistance in cancer. Andrea L Merz, et al. Biomark Med. ;3(3):289-306. PMC2756767, F4

Choline is an essential nutrient and is transported into the cell by choline transporters. Choline transporter-like protein is the major choline transporter in human cancer cells. Phosphatidylcholine is the major membrane phospholipid. Choline kinase, which phosphorylates choline into phosphocholine, acts as a regulatory enzyme for phosphatidylcholine synthesis. Overexpression and increased activity of choline transporters and choline kinase has been demonstrated in malignant cells, resulting in increased levels of phosphocholine and phosphatidylcholine.CDP: Cytidine 5-diphosphocholine; CDP-choline: Citicholine; CMP: Cytidine mono-phosphocholine; CTP: Cytidine choline transferase; PPi: Pyrophosphate.Adapted from [].
